Organism: Rattus norvegicus
Source: miRTarBase
Content: experimentally tested microRNA to target interactions; genes are those of the organism named

Repressed targets with strong evidence (4):
- Arl2 (ARF like GTPase 2): Reporter assay; PMID 20007690
- Foxm1 (forkhead box M1): Luciferase reporter assay, Western blotting, qRT-PCR (site CAGAGUCCUCCACUCCCUGCUGG//AAUGCCCAUUAGUCACCUGCUGO); PMID 36533591
- Kcnk2 (potassium two pore domain channel subfamily K member 2): Luciferase reporter assay, Western blotting, qRT-PCR; PMID 31959866
- Rem1 (RRAD and GEM like GTPase 1): Luciferase reporter assay, qRT-PCR; PMID 25925428

microRNA: rno-miR-214-3p
